Imidazole pyruvate (cpd02091) in ModelSEED biochemistry

formula C6H5N2O3, charge -1, mass 153.0; SMILES O=C([O-])C(=O)Cc1c[nH]cn1; InChIKey JEJNWEREQWMOHB-UHFFFAOYSA-M

Synonyms: 3-(1H-imidazol-5-yl)-2-oxopropanoate; 3-(Imidazol-5-yl)pyruvate; 3-(imidazol-5-yl)-pyruvate; 3-(imidazol-5-yl)pyruvate; 3-(imidazol-5-yl)pyruvate anion; 3-(imidazol-5-yl)pyruvate(1-); Imidazol-5-yl-pyruvate; Imidazole pyruvic acid

KEGG C03277; MetaCyc IMIDAZOLE-PYRUVATE; ChEBI 58133

Formed in:
- 2-Oxoglutarate + L-Histidine <=> L-Glutamate + Imidazole pyruvate (rxn00862, EC 2.6.1.38)
- NAD + (S)-3-(Imidazol-5-yl)lactate <=> NADH + 2 H+ + Imidazole pyruvate (rxn02923, EC 1.1.1.111)
- NADP + (S)-3-(Imidazol-5-yl)lactate <=> NADPH + 2 H+ + Imidazole pyruvate (rxn02924, EC 1.1.1.111)
- Imidazole lactate + NAD-P-OR-NOP <=> 2 H+ + Imidazole pyruvate + NADH-P-OR-NOP (rxn19925, EC 1.1.1.111)
- Pyruvate + L-Histidine <=> L-Alanine + Imidazole pyruvate (rxn24313, EC 2.6.1.58)
- NADP + Imidazole lactate <=> NADPH + 2 H+ + Imidazole pyruvate (rxn36748, EC 1.1.1.111)
- H2O + O2 + L-Histidine => NH3 + H2O2 + Imidazole pyruvate (rxn55011)
- 2-Oxobutyrate + L-Histidine <=> (S)-2-Aminobutanoate + Imidazole pyruvate (rxn56026)
Consumed in:
- H2O + Imidazole pyruvate => CO2 + H+ + 4-Imidazoleacetate (rxn02856)
- H+ + Imidazole pyruvate => CO2 + Imidazole acetaldehyde (rxn03328)
- NADH + 2 H+ + Imidazole pyruvate <=> NAD + Imidazole lactate (rxn03330, EC 1.1.1.111)